Isoquinoline alkaloid biosynthesis in Geobacillus icigianus
Subsystem of Kulyashov2020 - Genome-Scale Metabolic Model for Geobacillus icigianus (BioModels BIOMD0000001091), a genome-scale metabolic model of Geobacillus icigianus. It holds 2 reactions and 5 genes.
The model assigns no subsystems; reactions are grouped by the KEGG pathway of their KEGG reaction, so a group may be only a fragment of its pathway.

1. (R)-reticuline:NADP+ oxidoreductase (R04695), EC 1.5.1.27
   1,2-Dehydroreticuline + NADPH ⇌ (R)-Reticuline + NADP  (cytosol)
   Genes: KFX33144.1
   Rhea 17572, 17571; KEGG R04695; MetaNetX MNXR109054

2. L-tyrosine:2-oxoglutarate aminotransferase (ARO9_2), EC 2.6.1.9, 2.6.1.1, 2.6.1.57, 2.6.1.5
   2-Oxoglutarate + L-Tyrosine ⇌ p-hydroxyphenylpyruvate + L-Glutamate  (cytosol)
   Genes: (KFX34161.1 and EP10_07505) or (KFX32681.1 and EP10_12380)
   Rhea 15096; KEGG R00734; MetaNetX MNXR105000